terpentedienyl-diphosphate synthase
EC 5.5.1.15
Class: Isomerases > Intramolecular lyases > Intramolecular lyases (only sub-subclass identified to date)
Systematic name: terpentedienyl-diphosphate lyase (ring-opening)
Also called: terpentedienol diphosphate synthase; Cyc1; clerodadienyl diphosphate synthase; terpentedienyl-diphosphate lyase (decyclizing)

Reaction
* geranylgeranyl diphosphate = terpentedienyl diphosphate

Reactions in KEGG
* Geranylgeranyl diphosphate <=> Terpentedienyl diphosphate (R09714)

Substrates
* geranylgeranyl diphosphate

Products
* terpentedienyl diphosphate

Pathways
* Biosynthesis of various antibiotics (map00998)
* Metabolic pathways (map01100)
* Biosynthesis of secondary metabolites (map01110)

Comment
* Requires Mg2+. Contains a DXDD motif, which is a characteristic of diterpene cylases whose reactions are initiated by protonation at the 14,15-double bond of geranylgeranyl diphosphate (GGDP) [2]. The triggering proton is lost at the end of the cyclization reaction [3]. The product of the reaction, terpentedienyl diphosphate, is the substrate for EC 4.2.3.36, terpentetriene synthase and is a precursor of the diterpenoid antibiotic terpentecin.

Orthologs
* terpentedienyl-diphosphate synthase (cyc1, K19835)

History
* EC 5.5.1.15 created 2008

References
* Dairi T et al. Eubacterial diterpene cyclase genes essential for production of the isoprenoid antibiotic terpentecin. J Bacteriol 183:6085-94 (2001) PMID:11567009
* Hamano Y et al. Functional analysis of eubacterial diterpene cyclases responsible for biosynthesis of a diterpene antibiotic, terpentecin. J Biol Chem 277:37098-104 (2002) PMID:12138123
* Eguchi T et al. A new approach for the investigation of isoprenoid biosynthesis featuring pathway switching, deuterium hyperlabeling, and 1H NMR spectroscopy. The reaction mechanism of a novel streptomyces diterpene cyclase. J Org Chem 68:5433-8 (2003) PMID:12839434
